Organism: Escherichia coli
Category: Protein Pathway / Gene Regulatory; Cellular Response

## Description
The cvpA-purF-ubiX operon in E. coli contains three genes that encode various proteins. The operon can be inhibited by the PurR transcriptional repressor, which binds to the promoter region and represses transcription. Hypoxanthine can also bind to PurR, which induces a conformational change in the protein, allowing it to bind more strongly to DNA, and increasing its repressive properties. The first gene in the operon, cvpA, encodes the colicin V producrtion protein, which is required for colicin V to be produced via a plasmid. Colicins are toxins produced by bacteria that can be used to kill other bacterial strains than the one releasing them. The second gene, purF, encodes amidophosphoribosyltransferase, a protein that forms a homotetramer along with magnesium as a cofactor, and catalyzes the formation of phosphoribosylamine from glutamine or ammonia and phosphoribosylpyrophosphate. Phosphoribosylamine is then used to form inosinic acid, which can then be used to form AMP and GMP. The final gene, ubiX, encodes 3-octaprenyl-4-hydroxybenzoate carboxy-lyase, a protein that catalyzes the synthesis of prenyl-FMNH2 and a phosphate group from FMNH2 and dimethylallyl phosphate. It can also work with the UbiD protein in the biosynthesis of coenzyme Q.

## Proteins
DNA-directed RNA polymerase subunit beta (rpoB, P0A8V2); DNA-directed RNA polymerase subunit beta' (rpoC, P0A8T7); RNA polymerase, sigma 70 (sigma D) factor (rpoD, P00579); DNA-directed RNA polymerase subunit alpha (rpoA, P0A7Z4)

## Reactions and transport
1. RNA polymerase sigma 70 (rpoC, rpoB, rpoA, rpoD) => RNA polymerase sigma 70 (rpoC, rpoB, rpoA, rpoD) (the change is not specified)
2. RNA polymerase sigma 70 (rpoC, rpoB, rpoA, rpoD) => Promoter + RNA polymerase sigma 70 (rpoC, rpoB, rpoA, rpoD)

## References
PMID 3058703, PMID 3047685, PMID 2542219, PMID 3040734, PMID 2991286, PMID 9205837, PMID 6277938, PMID 7037784, PMID 12799002, PMID 3058704, PMID 2404765, PMID 9097039

Pathway: Operon: De Novo Purine Nucleotide Biosynthesis (SMP0002203, PW002271)